Pathway figure: Apelin receptor system plays a role in hypertension, heart failure, and myocardial infarction
Paper: The Role of Selected Myokines in the Development of Cardiovascular Diseases, and Their Involvement in Developing Heart Failure in Rheumatoid Arthritis Patients. Jakub Kuna, et al. Int J Mol Sci. 2025 Sep;26(17). PMC12428051, F5
Text mining of the figure suggests these Homo sapiens genes: MYH14, MYO6, MYO10, MYO16, MYO19, MYH1, MYH10, MYH11, MYH13, MYH15, MYH16, MYH2, MYH3, MYH4, MYH6, MYH7, MYH7B, MYH8, MYH9, MYO1A, MYO1B, MYO1C, MYO1D, MYO1E, MYO1F, MYO1G, MYO1H, MYO3A, MYO3B, MYO5A, MYO5B, MYO5C, MYO7A, MYO7B, MYO9A, MYO9B, MYO15A, MYO15B, MYO18A, MYO18B, MYL1, MYL3, MYL4, MYL6, MYL6B, MYL10, MYL12A, MYL12B, MYL2, MYL5, MYL7, MYL9, MYL11, TNFSF14, TNNC1, TNNC2, TNNI1, TNNI2, TNNI3, TNNT1, TNNT2, TNNT3, MAPK1, MAPK3, SERPINE1

Caption: Apelin receptor system plays a role in hypertension, heart failure, and myocardial infarction. In hypertension, acting through nitric oxide or prostanoids, it promotes vasodilation, which in turn lowers vascular resistance and blood pressure. It facilitates its inotropic effect on cardiomyocytes through ERK1/2, phospholipase C, and protein kinase pathways, inducing cardiomyocyte sensitivity to calcium by inhibiting troponin I phosphorylation and activation of myosyne light chain kinase. In myocardial infarction, apelin inhibits PAI-1, and reduces NO-cylic guanosine monophosphate, both of which improve blood flow. ERK1/2: extracellular signal-regulated kinase 1/2; PAI-1: plasminogen activator inhibitor-1; ↑ increase; ↓ decrease
